Functional network analysis of I-MDSCs in CRC microenvironment
Transcriptomic profiling disclosed the role of DNA methylation and histone modifications in tumor-infiltrating myeloid-derived suppressor cell subsets in colorectal cancer. Varun Sasidharan Nair, et al. Clin Epigenetics. 2020;12:13. PMC6964037, Fig. 4

Functional network analysis of I-MDSCs in CRC microenvironment. The significantly upregulated genes in TT, compared with NT from 2 patients were uploaded in DAVID to identify the biological pathways. BioCarta pathway of IL-6 signaling pathway is identified in the enrichment analysis with significant enrichment of upregulated genes with P < 0.05 (a). WNT signaling is the top KEGG pathway regulated in I-MDSCs, compared with APCs within the TME (b). The black ovals highlight the KEGG identified functional pathways that are regulated by I-MDSCs, within the TME. The red highlights without boxes show the functional consequences of related genes

Text mining of the figure suggests these Homo sapiens genes: GRB2, STAT3, ELK1, SRF, NLK, NOTUM, APC, WIF1, SOST, SKP1, CUL1, STOM, RHOA, INVS, RYK
